Organism: Homo sapiens

Regulation collected from pathway and interaction resources:
ATM (Serine-protein kinase ATM) acts on [this gene product] [SPIKE; PMID 17525332]
MYC (Myc proto-oncogene protein) activates [this gene product] [SPIKE; PMID 17093053]
AR (Androgen receptor) regulates transcription of [this gene product] [HTRIdb; PMID 20610535]
STAT6 (Signal transducer and activator of transcription 6) regulates transcription of [this gene product] [PAZAR; PMID 21828071]
Binding partners, no direction known: WDR5 [HINT, IntAct; PMID 24981860, 33961781]

Intercellular roles and location: intracellular

Target: ZZZ3
Identifier: Q8IYH5
Protein name: ZZ-type zinc finger-containing protein 3